A biosynthetic gene cluster
Organism: Streptomyces sp. WAC1420 (NCBI taxon 2203203)
Biosynthetic class: NRPS, Type I (release by hydrolysis); saccharide (glycosyltransferase pek28 (evidence: Sequence-based prediction [doi:10.1038/nbt.2685]))
Locus: JX026280. Evidence linking the locus to the compound: Correlation of genomic and metabolomic data [doi:10.1038/nbt.2685]
Annotation: completeness complete, quality high, entry pending.

Genes, in cluster order
AGF91733.1 (61 aa, - strand): YbaK-like protein
AGF91734.1 (23 aa, - strand): hypothetical protein
pek1 (AGF91735.1; 197 aa, - strand): tetratricopeptide domain protein
pek2 (AGF91736.1; 202 aa, - strand): D-ala-D-ala peptidase. predicted role: resistance
pek3 (AGF91737.1; 346 aa, - strand): D-ala-D-lac ligase. predicted role: biosynthetic, additional; domains Dala_Dala_lig_N, ATP-grasp_3, Dala_Dala_lig_C, ATP-grasp
pek4 (AGF91738.1; 346 aa, - strand): D-lac dehydrogenase. predicted role: biosynthetic, additional; domains 2-Hacid_dh_C
pek5 (AGF91739.1; 447 aa, + strand): MurF-like protein
pek6 (AGF91740.1; 335 aa, + strand): XRE family transcriptional regulator
pek7 (AGF91741.1; 321 aa, + strand): StrR family transcriptional regulator
pek8 (AGF91743.1; 167 aa, - strand): DD-carboxypeptidase
pek9 (AGF91744.1; 231 aa, + strand): response regulator. predicted role: regulatory
pek10 (AGF91745.1; 374 aa, + strand): sensor kinase. predicted role: regulatory
pek11 (AGF91746.1; 287 aa, - strand): sulfate ABC transporter permease. predicted role: transport
pek12 (AGF91747.1; 248 aa, - strand): aliphatic sulfonate import ATB binding protein. predicted role: transport
pek13 (AGF91748.1; 423 aa, - strand): sulfate adenylyltransferase-1. predicted role: biosynthetic, additional
pek14 (AGF91749.1; 301 aa, - strand): sulfate adenylyltransferase-2
pek15 (AGF91750.1; 252 aa, - strand): adenylylsulfate kinase
pek16 (AGF91751.1; 361 aa, + strand): SAM methyltransferase
pek17 (AGF91752.1; 661 aa, + strand): ABC transporter. predicted role: transport
pek18 (AGF91753.1; 3140 aa, + strand): peptide synthetase (mod 1-3). predicted role: biosynthetic; domain order AMP-binding - PCP - Cglyc - AMP-binding - PCP - Epimerization - TIGR01720 - Condensation_DCL - AMP-binding - PCP
pek19 (AGF91754.1; 388 aa, + strand): prephenate dehydrogenase
pek20 (AGF91755.1; 4109 aa, + strand): peptide synthetase (mod 4-6). predicted role: biosynthetic; domain order NRPS-COM_Nterm - Cglyc - AMP-binding - PCP - Epimerization - TIGR01720 - Cglyc - AMP-binding - PCP - Epimerization - TIGR01720 - Cglyc - AMP-binding - PCP
pek21 (AGF91756.1; 1957 aa, + strand): peptide synthetase (mod 7). predicted role: biosynthetic; domain order Cglyc - AMP-binding - PCP - X - Thioesterase
pek22 (AGF91757.1; 68 aa, + strand): MbtH-like protein. predicted role: biosynthetic, additional
pek23 (AGF91758.1; 434 aa, + strand): monooxygenase (a.a. 2&4). predicted role: biosynthetic, additional; domains p450
pek24 (AGF91759.1; 398 aa, + strand): monooxygenase (a.a. 4&6). predicted role: biosynthetic, additional; domains p450
pek25 (AGF91760.1; 295 aa, + strand): sulfotransferase
pek26 (AGF91761.1; 406 aa, + strand): monooxygenase (a.a. 5&7). predicted role: biosynthetic, additional; domains p450
pek27 (AGF91762.1; 492 aa, + strand): halogenase. predicted role: biosynthetic, additional; domains Trp_halogenase
pek28 (AGF91763.1; 419 aa, + strand): glycosyltransferase. predicted role: biosynthetic, additional; domains Glyco_transf_28
pek29 (AGF91764.1; 252 aa, + strand): pseudoaglycone deacetylase. predicted role: biosynthetic, additional; domains PIG-L
pek30 (AGF91765.1; 273 aa, + strand): N-methyltransferase. predicted role: biosynthetic, additional
pek31 (AGF91766.1; 428 aa, - strand): phenylglycine aminotransferase. predicted role: biosynthetic, additional; domain order Aminotran_1_2
pek32 (AGF91767.1; 321 aa, + strand): putative hydrolase. predicted role: biosynthetic, additional; domains PF00561, Abhydrolase_6
pek33 (AGF91768.1; 578 aa, + strand): peptide synthetase-3. predicted role: biosynthetic; domain order AMP-binding - PCP
pek34 (AGF91769.1; 399 aa, + strand): P450 monooxygenase. predicted role: biosynthetic, additional; domains p450
pek35 (AGF91770.1; 360 aa, + strand): hydroxyphenyl pyruvate dioxygenase
pek36 (AGF91771.1; 358 aa, + strand): phenylglycolate oxidase
pek37 (AGF91772.1; 372 aa, + strand): dihydroxyphenylglycine synthase. predicted role: biosynthetic; domains Chal_sti_synt_N, Chal_sti_synt_C
pek38 (AGF91773.1; 224 aa, + strand): enoyl-CoA hydratase. domain order ECH
pek39 (AGF91774.1; 432 aa, + strand): hydroxyacyl-dehydrogenase. predicted role: biosynthetic, additional; domain order ECH
pek40 (AGF91775.1; 443 aa, + strand): membrane ion transporter. predicted role: transport
pek41 (AGF91776.1; 100 aa, + strand): putative membrane protein
pek42 (AGF91777.1; 388 aa, + strand): VanJ-like protein

References: doi:10.1038/nbt.2685

This cluster makes pekiskomycin (MIBiG BGC0003168).

Compounds
pekiskomycin: C59H62ClN7O25S, 1335.3205 Da; class Glycopeptide; SMILES CO[C@@H]([C@@H](O)[C@@H](O)[C@@H]1CO)[C@H](O1)OC2=C(OC(C=C3)=CC=C3C[C@H](NC(C(C)N(C)C)=O)C(N[C@@H](CCC(O)=O)C(N[C@H]4C(N[C@@H]56)=O)=O)=O)C=C4C=C2OC7=CC=C([C@H]([C@@H](NC5=O)C(N[C@H](C8=CC(O)=CC(O)=C8C9=CC6=CC=C9O)C(O)=O)=O)OS(=O)(O)=O)C=C7Cl; structure evidence: NMR [doi:10.1038/nbt.2685]